Pathway figure: Chinese herbal formula shen-ling-bai-zhu-san to treat chronic gastritis: Clinical evidence and potential mechanisms
Paper: Chinese herbal formula shen-ling-bai-zhu-san to treat chronic gastritis: Clinical evidence and potential mechanisms. Wei Jin, et al. World J Gastroenterol. 2022 Sep 7;28(33):4890-4908. PMC9476852, F6
Automatic matches of the figure's words to Homo sapiens gene names (unchecked): EGFR, HRG, HGF, AXL, POR, BCR, SYK, CD19, RAE1, PTEN, SI, NF1, CD37, SHE, STAT3, LIF, TSC1, TSC2, BAD, RXRA, MDM2, BRCA1, RBL2, EIF4E
Automatic matches of the figure's words to Mus musculus gene names (unchecked): Egfr, tor, Hrg, H2, H3, Hgf, Axl, Por, Bcr, Syk, Cd19, Rae1, cla, Pten, Pik3ca, ras, Nf1, Cd37, She, bh, Stat3, pad, Braf, Lif, Tsc1, Tsc2, Bad, Rxra, Mdm2, Brca1, Rbl2, Fasl, Eif4e

Caption: Schematic diagram. A: Schematic diagram of main Kyoto Encyclopedia of Genes and Genomes (KEGG) pathway, EGFR tyrosine kinase inhibitor resistance; B: Schematic diagram of the main KEGG pathways, PI3K-AKT signaling pathway, arrows represent activation effect, T-arrows represent inhibition effect, and segments show activation or inhibition effects.
